Relations of Homo sapiens APLNR in Comparative Toxicogenomics Database, through Pathway Commons
Pathway Commons computed the links between genes from records about chemicals. Many just mean that two genes share a chemical or a treatment in the cited papers.

APLNR is affected by 4,4'-sulfonyldiphenol [PMID 31601247]; 5-aza-2'-deoxycytidine [PMID 23300844]; CGP 52608 [PMID 28238834]; N-methyl-4-phenylpyridinium [PMID 24810058]; benzo[a]pyrene [PMID 21569818, 22228805, 22316170, 27901495]; carmustine [PMID 15980968]; cisplatin [PMID 23300844]; cytarabine [PMID 21198554]; endocannabinoid [PMID 30102254]; nickel atom [PMID 12540486, 24768652, 25583101]; niclosamide [PMID 36318118]; triclosan [PMID 30510588]; valproic acid [PMID 28001369, 29154799].
APLNR is in a complex with APLN; RORA.